One subsystem of Yilmaz2016 - Genome scale metabolic model - Caenorhabditis elegans (iCEL1273) (BioModels MODEL1604210000), a genome-scale metabolic model of Caenorhabditis elegans: 53 reactions and 44 genes.

- 2 ATP + L-Glutamine + H2O + Bicarbonate => 2 ADP + Carbamoyl phosphate + L-Glutamate + 2 H+ + Phosphate in the cytosol. hydrogen-carbonate:L-glutamine amido-ligase (ADP-forming, carbamate-phosphorylating), encoded by pyr-1.
- L-Aspartate + Carbamoyl phosphate => N-Carbamoyl-L-aspartate + H+ + Phosphate in the cytosol. carbamoyl-phosphate:L-aspartate carbamoyltransferase, encoded by pyr-1.
- (S)-Dihydroorotate + H2O <=> N-Carbamoyl-L-aspartate + H+ in the cytosol. (S)-dihydroorotate amidohydrolase, encoded by pyr-1.
- (S)-Dihydroorotate [cytosol] + Ubiquinone [mitochondria] => Orotate [cytosol] + Ubiquinol [mitochondria]. (S)-dihydroorotate:quinone oxidoreductase, encoded by dhod-1.
- Orotidine 5'-phosphate + Diphosphate <=> Orotate + 5-Phospho-alpha-D-ribose 1-diphosphate in the cytosol. Orotidine-5-phosphate:diphosphate phospho-alpha-D-ribosyl-transferase, encoded by R12E2.11 or umps-1.
- Uracil + 5-Phospho-alpha-D-ribose 1-diphosphate => UMP + Diphosphate in the cytosol. UMP:diphosphate phospho-alpha-D-ribosyltransferase, encoded by C47B2.2.
- H2O + UMP => Phosphate + Uridine in the cytosol. Uridine 5-monophosphate phosphohydrolase, encoded by F25B5.3 or Y10G11A.1 or ntfc-1.
- ATP + Uridine => ADP + H+ + UMP in the cytosol. ATP:uridine 5-phosphotransferase, encoded by B0001.4 or F19B6.1.
- ATP + UMP <=> ADP + UDP in the cytosol. ATP:UMP phosphotransferase, encoded by C29F7.3 or F40F8.1.
- Phosphate + Uridine <=> alpha-D-Ribose 1-phosphate + Uracil in the cytosol. Uridine:phosphate alpha-D-ribosyltransferase, encoded by upp-1.
- 5,6-dihydrouracil + NADP+ <=> H+ + NADPH + Uracil in the cytosol. 5,6-Dihydrouracil:NADP+ oxidoreductase, encoded by dpyd-1.
- alpha-D-Ribose 5-phosphate + Uracil <=> H2O + Pseudouridine 5'-phosphate in the cytosol. uracil hydro-lyase, encoded by T24C12.3.
- Deoxyuridine + Phosphate <=> 2-Deoxy-D-ribose 1-phosphate + Uracil in the cytosol. deoxyuridine:orthophosphate 2-deoxy-D-ribosyltransferase, encoded by pnp-1 or upp-1.
- Uridine => Pseudouridine in the cytosol. pseudouridine synthase, encoded by Y73B6BL.29 or pus-1.
- ATP + Pseudouridine => ADP + Pseudouridine 5'-phosphate + H+ in the cytosol. ATP:pseudouridine 5'-phosphotransferase; pseudouridine kinase, encoded by T24C12.3.
- H+ + Orotidine 5'-phosphate => CO2 + UMP in the cytosol. orotidine-5-phosphate carboxy-lyase (UMP-forming), encoded by R12E2.11 or umps-1.
- 5,6-dihydrouracil + H2O <=> N-Carbamoyl-beta-alanine + H+ in the cytosol. 5,6-Dihydrouracil amidohydrolase, encoded by dhp-1 or dhp-2.
- N-Carbamoyl-beta-alanine + 2 H+ + H2O => beta-Alanine + CO2 + Ammonium in the cytosol. N-Carbamoyl-beta-alanine amidohydrolase, encoded by upb-1.
- H2O + UDP => H+ + Phosphate + UMP in the cytosol. UDP phosphohydrolase, encoded by (ZK563.7 or apy-1) or mig-23 or uda-1.
- ATP + UDP <=> ADP + UTP in the cytosol. ATP:UDP phosphotransferase, encoded by R05G6.5 or Y48G8AL.15 or ndk-1.
- H2O + UTP => H+ + Diphosphate + UMP in the cytosol. Uridine triphosphate pyrophosphohydrolase, encoded by hap-1.
- ATP + Ammonium + UTP => ADP + CTP + 2 H+ + Phosphate in the cytosol. UTP:ammonia ligase (ADP-forming), encoded by ctps-1.
- ATP + CDP <=> ADP + CTP in the cytosol. ATP:CDP phosphotransferase, encoded by R05G6.5 or Y48G8AL.15 or ndk-1.
- ATP + L-Glutamine + H2O + UTP => ADP + CTP + L-Glutamate + 2 H+ + Phosphate in the cytosol. UTP:L-glutamine amido-ligase (ADP-forming), encoded by ctps-1.
- ATP + CMP <=> ADP + CDP in the cytosol. ATP:CMP phosphotransferase, encoded by C29F7.3 or F40F8.1.
- CDP + Reduced thioredoxin => dCDP + H2O + Oxidized thioredoxin in the cytosol. 2-Deoxycytidine diphosphate:oxidized-thioredoxin 2-oxidoreductase, encoded by rnr-1 and rnr-2 and (F19G12.2 or F58F9.1).
- H+ + NADPH + Oxidized thioredoxin => NADP+ + Reduced thioredoxin in the cytosol. NADPH:oxidized-thioredoxin oxidoreductase, encoded by trxr-1.
- Reduced thioredoxin + UDP => dUDP + H2O + Oxidized thioredoxin in the cytosol. 2-Deoxyuridine 5-diphosphate:oxidized-thioredoxin 2-oxidoreductase, encoded by rnr-1 and rnr-2 and (F19G12.2 or F58F9.1).
- ATP + dUMP <=> ADP + dUDP in the cytosol. ATP:dUMP phosphotransferase, encoded by dtmk-1.
- ATP + dUDP <=> ADP + dUTP in the cytosol. ATP:dUDP phosphotransferase, encoded by R05G6.5 or Y48G8AL.15 or ndk-1.
- dUTP + H2O => dUMP + H+ + Diphosphate in the cytosol. dUTP nucleotidohydrolase, encoded by hap-1 or dut-1.
- dUMP + 5,10-Methylenetetrahydrofolate => 7,8-Dihydrofolate + dTMP in the cytosol. 5,10-Methylenetetrahydrofolate:dUMP C-methyltransferase, encoded by tyms-1.
- ATP + dTMP <=> ADP + dTDP in the cytosol. ATP:dTMP phosphotransferase, encoded by dtmk-1.
- ATP + dTDP <=> ADP + dTTP in the cytosol. ATP:dTDP phosphotransferase, encoded by R05G6.5 or Y48G8AL.15 or ndk-1.
- dTMP + H2O => Phosphate + Thymidine in the cytosol. Thymidylate 5-phosphohydrolase, encoded by F25B5.3 or Y10G11A.1 or ntfc-1.
- ATP + Thymidine => ADP + dTMP + H+ in the cytosol. ATP:thymidine 5-phosphotransferase, encoded by thk-1.
- dUMP + H2O => Deoxyuridine + Phosphate in the cytosol. 2-Deoxyuridine 5-monophosphate phosphohydrolase, encoded by F25B5.3 or Y10G11A.1 or ntfc-1.
- ATP + Deoxyuridine => ADP + dUMP + H+ in the cytosol. ATP:deoxyuridine 5-phosphotransferase, encoded by thk-1.
- ATP + dCDP <=> ADP + dCTP in the cytosol. ATP:dCDP phosphotransferase, encoded by R05G6.5 or Y48G8AL.15 or ndk-1.
- ATP + dCMP <=> ADP + dCDP in the cytosol. ATP:dCMP phosphotransferase, encoded by C29F7.3 or F40F8.1.
- CMP + H2O => Cytidine + Phosphate in the cytosol. Cytidine-5-monophosphate phosphohydrolase, encoded by F25B5.3 or Y10G11A.1 or ntfc-1.
- ATP + Cytidine => ADP + CMP + H+ in the cytosol. ATP:cytidine 5-phosphotransferase, encoded by B0001.4 or F19B6.1.
- Cytidine + H+ + H2O => Ammonium + Uridine in the cytosol. Cytidine aminohydrolase, encoded by cdd-1 or cdd-2.
- dCMP + H2O => Deoxycytidine + Phosphate in the cytosol. 2-Deoxycytidine 5-monophosphate phosphohydrolase, encoded by F25B5.3 or Y10G11A.1 or ntfc-1.
- Deoxycytidine + H+ + H2O => Deoxyuridine + Ammonium in the cytosol. Deoxycytidine aminohydrolase, encoded by cdd-1 or cdd-2.
- dCMP + H+ + H2O => dUMP + Ammonium in the cytosol. dCMP aminohydrolase, encoded by ZK643.2.
- 5,6-Dihydrothymine + NADP+ <=> H+ + NADPH + Thymine in the cytosol. 5,6-Dihydrothymine:NADP+ oxidoreductase, encoded by dpyd-1.
- 5,6-Dihydrothymine + H2O <=> 3-Ureidoisobutyrate + H+ in the cytosol. 5,6-Dihydrothymine amidohydrolase, encoded by dhp-1 or dhp-2.
- 3-Ureidoisobutyrate + 2 H+ + H2O => D-3-Amino-isobutanoate + CO2 + Ammonium in the cytosol. 3-Ureidoisobutyrate amidohydrolase, encoded by upb-1.
- H+ + NADPH + Oxidized thioredoxin => NADP+ + Reduced thioredoxin in the mitochondria. NADPH:oxidized-thioredoxin oxidoreductase, encoded by trxr-1.
- 2 ATP + Bicarbonate + Ammonium => 2 ADP + Carbamoyl phosphate + 2 H+ + Phosphate in the cytosol. hydrogen-carbonate:ammonia amido-ligase (ADP-forming, carbamate-phosphorylating), encoded by pyr-1.
- H2O + UDPglucose => D-Glucose 1-phosphate + 2 H+ + UMP in the cytosol. UDP-glucose glucophosphohydrolase, encoded by enpp-1 or C27A7.3.
- ATP + Cytidine => ADP + CMP + H+ in the mitochondria. ATP:cytidine 5-phosphotransferase, encoded by F19B6.1.

Subsystem: Pyrimidine metabolism